Reaction: H2O2 + 3-Chlorophenol <-> 2 H2O + Oxidized donor (SABIO-RK)

Phanerochaete chrysosporium: lignin peroxidase (EC 1.11.1.14). Source: Mechanistic features of lignin peroxidase-catalyzed oxidation of substituted phenols and 1,2-dimethoxyarenes (PMID 12857756).
  - 3-Chlorophenol + H2O2 => Oxidized donor + H2O; rate law Michaelis-Menten; pH 3.5; concentration(unknown compound) 2e-07 M, kcat 27 ± 5 s^-1, concentration(H2O2) 0.0003 M, Km(3-Chlorophenol) 0.00079 ± 0.00036 M, concentration(3-Chlorophenol) 0 to 0.002 M